Pathway: capsorubin biosynthesis
Organism: Capsicum annuum (Capsicum pepper)

Class: Carotenoid biosynthesis

Sub-pathway: capsorubin from violaxanthin
Step 1 of 1: Capsanthin/capsorubin synthase, chromoplastic, gene CCS, UniProt Q42435, EC 5.3.99.8
  all-trans-violaxanthin => all-trans-capsorubin [RHEA:21752] PMID:7920703
  all-trans-antheraxanthin => all-trans-capsanthin [RHEA:17373] PMID:7920703
  all-trans-violaxanthin => (5R,6S)-5,6-epoxi-capsanthin [RHEA:49320] PMID:20460582
  (5R,6S)-5,6-epoxi-capsanthin => all-trans-capsorubin [RHEA:49324] PMID:20460582
  Cofactors: FAD, NADPH
  Location: Plastid, chromoplast
  Evidence for the pathway: curator inference
